ATP-driven transport in an organism that the file does not name
Subsystem of Published model iAN840m, a genome-scale metabolic model of an organism that the file does not name. It holds 3 reactions and 19 genes.
The model file names no subsystems; reactions are grouped by the subsystem or pathway that their identifiers have in BiGG, VMH, KEGG or MetaCyc, so a group may be only a fragment of its pathway.

reaction | equation | compartment | EC | gene rule | PMID
ARGabc: L arginine transport via ABC system | L Arginine [extra_organism] + ATP_C10H12N5O13P3 [cytosol] + H2O_H2O [cytosol] → ADP_C10H12N5O10P2 [cytosol] + L Arginine [cytosol] + H_H [cytosol] + Phosphate_HO4P [cytosol] | several | 3.6.3.21 | artI3 and artJ and artM and artP and artQ | -
ASNabc: L asparagine transport via ABC system | L Asparagine [extra_organism] + ATP_C10H12N5O13P3 [cytosol] + H2O_H2O [cytosol] → ADP_C10H12N5O10P2 [cytosol] + L Asparagine [cytosol] + H_H [cytosol] + Phosphate_HO4P [cytosol] | several | - | (glnQ1 and artI2 and artM1) or (glnQ1 and artI2 and artM2) | -
THRabc: L threonine transport via ABC system | ATP_C10H12N5O13P3 [cytosol] + H2O_H2O [cytosol] + L Threonine [extra_organism] → ADP_C10H12N5O10P2 [cytosol] + H_H [cytosol] + Phosphate_HO4P [cytosol] + L Threonine [cytosol] | several | - | (livF and livG and livH and livK2 and livM and livK1 and livM2 and livG1 and livF1) or (livF and livG and livH and livK2 and livM1 and livK1 and livM2 and livG1 and livF1) | -

Genes: artI3, artJ, artM, artP, artQ, glnQ1, artI2, artM1, artM2, livF, livG, livH, livK2, livM, livK1, livM2, livG1, livF1, livM1